GSP1 (SGD:S000004284)
Organism: Saccharomyces cerevisiae S288C
Type: Gene Ontology causal activity model

Annotated activities:
- GSP1 has GTPase activity [PMID 7816822]
- GSP1 acts in poly(A)+ mRNA export from nucleus [PMID 7816822]
- GSP1 acts in protein import into nucleus [PMID 7816822]
- GSP1 acts in nucleus organization [PMID 8455603]
- GSP1 acts in exonucleolytic trimming to generate mature 3'-end of 5.8S rRNA from tricistronic rRNA transcript (SSU-rRNA, 5.8S rRNA, LSU-rRNA) [PMID 11404326]
- GSP1 acts in regulation of cell cycle phase transition [PMID 29146254]
- GSP1 acts in regulation of nucleocytoplasmic transport [PMID 29146254]
Other statements:
- GSP1 (located in cytoplasm) [PMID 11024003]
- GSP1 (located in cytosol) [PMID 26928762]
- GSP1 (located in nucleus) [PMID 8455603]